Reaction: Caffeoyl-CoA + 4-Coumaryl alcohol <-> Coenzyme A + p-Coumaryl caffeate (SABIO-RK)

Oryza sativa: Acyltransferases (EC 2.3.1), AT4 (Q5JNT2). Source: Identification of grass-specific enzyme that acylates monolignols with p-coumarate (PMID 22267741).
  Caffeoyl-CoA + 4-Coumaryl alcohol => p-Coumaryl caffeate + Coenzyme A; recombinant; pH 6; Vmax 5.91e-06 ± 3.99e-07 mol s^-1 g^-1, Km(4-Coumaryl alcohol) 2.7e-05 ± 6e-06 M, kcat 0.28 s^-1, concentration(Caffeoyl-CoA) 0.001 M, concentration(unknown compound) 0.001 mg/ml, kcat/Km(4-Coumaryl alcohol) 1.04e+04 M^-1 s^-1, concentration(4-Coumaryl alcohol) 5e-06 to 0.001 M
  4-Coumaryl alcohol + Caffeoyl-CoA => p-Coumaryl caffeate + Coenzyme A; recombinant; pH 6; concentration(Caffeoyl-CoA) 1e-05 to 0.001 M, concentration(4-Coumaryl alcohol) 0.001 M, kcat 0.41 s^-1, Vmax 8.59e-06 ± 3.09e-07 mol s^-1 g^-1, Km(Caffeoyl-CoA) 9.2e-05 ± 1.1e-05 M, concentration(unknown compound) 0.001 mg/ml, kcat/Km(Caffeoyl-CoA) 4400 M^-1 s^-1